Angiotensin II receptor type 1 pathway
Organism: Homo sapiens. WikiPathways WP5036.
Classified as: smooth muscle cell; epithelial cell; fibroblast of lung; vascular associated smooth muscle cell; angiotensin II signaling pathway; signaling pathway

Angiotensin II binds its type-1 receptor (AGTR1) triggering distinct pathways in various cell types. Here the pathways in lung fibroblasts, lung vascular smooth muscle cells, and alveolar epithelium are detailed.

How the pathway is wired (the order is not curated; it follows the arrows of the diagram):
1. Angiotensin II binds AGTR1
2. AGTR1 -> Ras (RRAS)
3. Ras (RRAS) -> RAF (RAF1)
4. RAF (RAF1) => MKK (MAP2K6)
5. Angiotensin II -> ACE2
6. ACE2 -> Ang 1-7
7. Ang 1-7 -> MAS1
8. AGTR1 -> JNK (inhibited by MAS1)
9. AGTR1 -> Protein kinase C family
10. JNK -> [Apoptosis]
11. [Apoptosis] -> Fibrosis
12. Protein kinase C family -> JNK (requires RACK1)
13. Protein kinase C family -> [Apoptosis]
14. MAPK1 => MAPK1 {P} (catalysed by MKK (MAP2K6))
15. MAPK1 {P} -> TGFB1
16. TGFB1 is linked to TGFB1
17. TGFB1 binds TGFBR1:TGFBR2 complex
18. MAPK1 -> MAPK1 {P} (catalysed by MKK (MAP2K6))
19. SMAD3 -> (SMAD4, SMAD3 {P})
20. (SMAD4, SMAD3 {P}) -> CTGF (CCN2) (dashed line)
21. (SMAD4, SMAD3 {P}) -> (JUND, HIF1A)
22. (SMAD4, SMAD3 {P}) -> SP1
23. (SMAD4, SMAD3 {P}) -> IL11 (dashed line)
24. CTGF (CCN2) -> (COL1A1, COL1A2) (dashed line)
25. (COL1A1, COL1A2) is linked to (COL1A1, COL1A2)
26. (COL1A1, COL1A2) stimulates F12
27. (JUND, HIF1A) -> Angiotensinogen (AGT)
28. Angiotensinogen (AGT) is linked to Angiotensinogen (AGT)
29. Angiotensinogen (AGT) -> [RAS / NRAS]
30. [RAS / NRAS] -> Angiotensin II
31. AGTR1 -> NOX4
32. AGTR1 -> PDGFD
33. AGTR1 -> (COL1A1, COL1A2)
34. RAF (RAF1) -> MKK (MAP2K6)
35. NOX4 => [ROS, NF-kappa-B and inflammatory mediators leading to cytokine storm]
36. SP1 -> (COL1A1, COL1A2)
37. IL11 is linked to IL11
38. IL11 binds IL11RA
39. (SMAD4, SMAD3 {P}) -> NOX4
40. (SMAD4, SMAD3 {P}) -> Contraction prostaglandins, VEGF, basic-FGF, PDGF-s (dashed line)
41. (SMAD4, SMAD3 {P}) -> COL1A1
42. NOX4 -> [ROS, NF-kappa-B and inflammatory mediators leading to cytokine storm]
43. COL1A1 is linked to COL1A1
44. PTPN11 -> COL1A1
45. PTPN11 -> ACTA2
46. Phosphorylated -| Inhibits

Also drawn, without a connecting line: Fibrosis

Members (28): TGFBR1, NOX4, MAP2K6, MAPK1, MAS1, TGFBR2, RACK1, ACE2, RRAS, RAF1, AGT, SMAD4, PDGFD, IL11RA, ACTA2, SP1, AGTR1, SMAD3, JUND, IL11, CCN2, F12, HIF1A, TGFB1, IL6ST, PTPN11, COL1A1, COL1A2

Compounds: Ang 1-7, Angiotensin II

Linked pathways: Interleukin-11 signaling pathway; Apoptosis; Cell cycle; Complement and coagulation cascades; RAS / NRAS; ROS, NF-kappa-B and inflammatory mediators leading to cytokine storm
Diagram labels: Pro-oxidant; Myofibroblast transition; Alveolar epithelial cell; Legend; Gene; Metabolite; Lung vascular smooth muscle cell; Pathway; Lung fibroblast; Complex; Intrinsic coagulation pathway
Literature for components:
- F12: PMID 19372258
References:
- van der Meijden PE et al. (2009) Dual role of collagen in factor XII-dependent thrombus formation. Blood. PMID 19372258
- Chappell MC (2007) Emerging evidence for a functional angiotensin-converting enzyme 2-angiotensin-(1-7)-MAS receptor axis: more than regulation of blood pressure? Hypertension. PMID 17785634
- Zhang K et al. (1996) Cytokines and pulmonary fibrosis. Biol Signals. PMID 8891199
- López-Bergami P et al. (2005) RACK1 mediates activation of JNK by protein kinase C [corrected]. Mol Cell. PMID 16061178
- Ford CM et al. (1999) Angiotensin II stimulates collagen synthesis in human vascular smooth muscle cells. Involvement of the AT(1) receptor, transforming growth factor-beta, and tyrosine phosphorylation. Arterioscler Thromb Vasc Biol. PMID 10446062
- Uhal BD et al. (2012) Angiotensin signalling in pulmonary fibrosis. Int J Biochem Cell Biol. PMID 22155301
- Ng B et al. (2020) Interleukin-11 signaling underlies fibrosis, parenchymal dysfunction, and chronic inflammation of the airway. Exp Mol Med. PMID 33262481